Reaction: L-Leucyl-L-alanine + Benzyloxycarbonyl-Phe = Benzyloxycarbonyl-Phe-Leu-Ala + H2O
Not balanced or not checked.
Compounds:
- L-Leucyl-L-alanine (MNXM1371085; sabiorkM:24771), C9H18N2O3, charge 0, SMILES CC(C)CC(N)C(O)=NC(C)C(=O)O
- Benzyloxycarbonyl-Phe (MNXM162525; sabiorkM:29323)
- Benzyloxycarbonyl-Phe-Leu-Ala (MNXM167232; sabiorkM:29324)
- H2O (WATER; mnx:WATER), H2O, charge 0, SMILES [H]O[H]

The same reaction in each source database:
- SABIO-RK: H2O + Benzyloxycarbonyl-Phe-Leu-Ala = Leu-Ala + Benzyloxycarbonyl-Phe

Names: thermolysin; bacillolysin
EC numbers: 3.4.24.27 (thermolysin); 3.4.24.28 (bacillolysin)
Source identifiers: SABIO-RK 13755
MetaNetX MNXR132306
